# hsa-miR-1228-3p

Organism: Homo sapiens
Source: miRTarBase
Content: experimentally tested microRNA to target interactions; genes are those of the organism named

Repressed targets with strong evidence (6):
- ASMTL-AS1 (ASMTL antisense RNA 1): Luciferase reporter assay, qRT-PCR, Western blotting; Luciferase reporter assay, qRT-PCR, Western blotting (site gcctcaCGGGGTGGGTGTGa); PMID 34101749, 34006305
- TP53 (tumor protein p53): qRT-PCR, Luciferase reporter assay, Immunohistochemistry, Western blot; PMID 25422913
- CSNK2A2 (casein kinase 2 alpha 2): Immunohistochemistry, Luciferase reporter assay, qRT-PCR, Western blot (site uguugACUUCUUCCCGACCCAg); PMID 23554909
- MOAP1 (modulator of apoptosis 1): qRT-PCR, Western blot (site UUAUAAAAUUAUAGGUGUGA); PMID 22434376
- CASP2 (caspase 2): Immunoprecipitaion (IP), Luciferase reporter assay, qRT-PCR, Western blotting (site CCATGGAAGTCTCAAAGATCTTT); PMID 33999360
- SOX17 (SRY-box transcription factor 17): Luciferase reporter assay, qRT-PCR, Western blotting (site gttgtgttttttaaaAGGTGTGtt); PMID 34006305

Weak evidence from CLASH, PMID 23622248 (2):
- EIF2B1 (eukaryotic translation initiation factor 2B subunit alpha)
- IL1RAP (interleukin 1 receptor accessory protein)

Weak evidence from HITS-CLIP, PMID 19536157 (21):
ACOX1, CCDC59, CCNQ, ESCO1, GEMIN4, GRIN2A, HOPX, HP1BP3, IL7R, KLF2, LIPG, LRPAP1, PGPEP1, POC1A, PTK6, PTPRN2, RDH13, SORBS3, THBS2, TLCD2, ZBTB39

Weak evidence from HITS-CLIP, PMID 21572407 (1):
SRGAP2

Weak evidence from HITS-CLIP, PMID 23313552 (22):
ADAM9 ALDH1B1 APAF1 ATP1B3 BRMS1L C21orf58 CHRNB1 CIAO2A DNAJB13 FNDC3B FYTTD1 H2BC11 LYRM7 MRPL10 NPR1 NQO2 SLC66A1 SUMO2 TLR7 VPS53 ZCCHC8 ZNF117

Weak evidence from HITS-CLIP, PMID 23824327 (124):
TNFRSF13C, POU2F3, PPM1D, PER1, DRC5, CYP20A1, ATP6V1G3, SRSF7, GRIK3, LHFPL2, TIRAP, IREB2, ZNF548, MRRF, PPP1R3D, ZNF175, ZSCAN29, C1QTNF6, PVRIG, WDR73, FPR1, NMRK1, ZNF584, GSR, ITPKB,
SPTLC2, ATP5F1A, LDLR, FOXF2, SMAD2, DARS1, UGDH, MTPN, TIMM10, APTX, KIF3A, LNPK, OSMR, ZNF623, DIAPH1, NUDT16, STOML1, RPL37A, GGCX, NUDT19, ILRUN, ATXN1, EIF1AD, SNX1, SLC6A20,
MIOX, NIBAN1, SNTN, BRD4, FZD2, ZNF347, CCND2, TMEM236, SLC30A5, POLR1B, GPR78, OR7D2, PLA2G4A, ATP6V0E1, FAM107A, ERGIC1, RNF41, WNT7B, CWF19L1, PHKG2, ZBTB7C, WDR12, SHOC2, PPP1R3B, HIC2,
ZC3H12B, EPB41, AASDHPPT, ZNF557, TTC9C, TNFSF8, ZNF554, IKZF3, NWD1, IVD, HIBADH, EMC7, RFTN2, TMEM120B, SLC25A16, C10orf67, TMEM105, AKAP11, CCDC134, PLEKHA2, RNF168, CA8, TIMM10B, ZNF320, PLEKHA8,
PLD6, RILPL1, ACAP2, FOXI2, DCUN1D2, SLC43A2, NFASC, CEBPD, MYO1H, GGPS1, ZNF274, IKZF5, PTGIS, ETS1, MPIG6B, PIP4P2, NDRG1, CXCL12, PPM1L, CDT1, YME1L1, JAKMIP3, RBBP4, MSANTD4

Weak evidence from HITS-CLIP, PMID 27418678 (2):
CCDC69 TSPAN14

Weak evidence from HITS-CLIP, PMID 28735896 (1):
SEC14L6

Weak evidence from PAR-CLIP, PMID 20371350 (9):
- FOXO3 (forkhead box O3)
- GRWD1 (glutamate rich WD repeat containing 1)
- NAP1L4 (nucleosome assembly protein 1 like 4)
- PEDS1 (plasmanylethanolamine desaturase 1)
- PEDS1-UBE2V1 (PEDS1-UBE2V1 readthrough)
- PLAGL2 (PLAG1 like zinc finger 2)
- PTMA (prothymosin alpha)
- RSRC2 (arginine and serine rich coiled-coil 2)
- UBE2V1 (ubiquitin conjugating enzyme E2 V1)

Weak evidence from PAR-CLIP, PMID 21572407 (12):
LY6G5B, ZNF75A, KLHL27, CD3D, TMEM33, UBE2B, SEPHS1, KLF8, KLF17, CNKSR3, LURAP1L, ZNF766

Weak evidence from PAR-CLIP, PMID 22012620 (8):
- RAB32 (RAB32, member RAS oncogene family)
- NFIB (nuclear factor I B)
- VANGL1 (VANGL planar cell polarity protein 1)
- EDIL3 (EGF like and discoidin domains 3)
- N4BP1 (NEDD4 binding protein 1)
- BCL2L2 (BCL2 like 2)
- PNMA5 (PNMA family member 5)
- LRRC38 (leucine rich repeat containing 38)

Weak evidence from PAR-CLIP, PMID 22100165 (1):
- ARFGEF1 (ARF guanine nucleotide exchange factor 1)

Weak evidence from PAR-CLIP, PMID 23446348 (12):
- HMGB2 (high mobility group box 2)
- OAZ2 (ornithine decarboxylase antizyme 2)
- CASP10 (caspase 10)
- CEP20 (centrosomal protein 20)
- SPCS1 (signal peptidase complex subunit 1)
- C1orf35 (chromosome 1 open reading frame 35)
- AFF1 (ALF transcription elongation factor 1)
- CEP78 (centrosomal protein 78)
- PHAX (phosphorylated adaptor for RNA export)
- PNPLA3 (patatin like domain 3, 1-acylglycerol-3-phosphate O-acyltransferase)
- IFT38 (intraflagellar transport 38)
- MEAK7 (MTOR associated protein MEAK7)

Weak evidence from PAR-CLIP, PMID 23592263 (6):
- STX7 (syntaxin 7)
- BCAS4 (breast carcinoma amplified sequence 4)
- DDAH1 (dimethylarginine dimethylaminohydrolase 1)
- MPDU1 (mannose-P-dolichol utilization defect 1)
- ACADL (acyl-CoA dehydrogenase long chain)
- NUP43 (nucleoporin 43)

Weak evidence from PAR-CLIP, PMID 26701625 (4):
- TYRO3 (TYRO3 protein tyrosine kinase)
- ORAI2 (ORAI calcium release-activated calcium modulator 2)
- TBC1D24 (TBC1 domain family member 24)
- SLC5A5 (solute carrier family 5 member 5)

Weak evidence from PAR-CLIP, PMID 27292025 (25):
- ATP1B4 (ATPase Na+/K+ transporting family member beta 4)
- CCL16 (C-C motif chemokine ligand 16)
- CLN8 (CLN8 transmembrane ER and ERGIC protein)
- CLNK (cytokine dependent hematopoietic cell linker)
- DENND2C (DENN domain containing 2C)
- EMC10 (ER membrane protein complex subunit 10)
- FBXO47 (F-box protein 47)
- GJC1 (gap junction protein gamma 1)
- KIF5B (kinesin family member 5B)
- LRRC32 (leucine rich repeat containing 32)
- ME2 (malic enzyme 2)
- MPZL3 (myelin protein zero like 3)
- NKAP (NFKB activating protein)
- PLAA (phospholipase A2 activating protein)
- PLEKHG5 (pleckstrin homology and RhoGEF domain containing G5)
- PPP1R12B (protein phosphatase 1 regulatory subunit 12B)
- RAD51 (RAD51 recombinase)
- RNF125 (ring finger protein 125)
- RPL23 (ribosomal protein L23)
- SCN3B (sodium voltage-gated channel beta subunit 3)
- STAT2 (signal transducer and activator of transcription 2)
- THAP1 (THAP domain containing 1)
- TRIM72 (tripartite motif containing 72)
- TRPV1 (transient receptor potential cation channel subfamily V member 1)
- ZNF619 (zinc finger protein 619)

Weak evidence from qRT-PCR, PMID 23362149 (1):
BMP2K
